Reaction: (25R)-5beta-cholestane-3alpha,7alpha,26-triol (MNXM1103845) + 2 an oxidized adrenodoxin (MNXM1195) + H2O (WATER) = 2 H(+) (MNXM1) + 5beta-cholestane-3alpha,7alpha-diol (MNXM730484) + O2 (MNXM735438) + 2 a reduced  adrenodoxin (MNXM804)
Mass and charge balanced.
Compounds:
- (25R)-5beta-cholestane-3alpha,7alpha,26-triol (MNXM1103845; metacycM:CPD-10586), C27H48O3, charge 0, SMILES C[C@@H](CO)CCC[C@@H](C)[C@H]1CC[C@H]2[C@@H]3[C@H](O)C[C@@H]4C[C@H](O)CC[C@]4(C)[C@H]3CC[C@]12C
- an oxidized adrenodoxin (MNXM1195; metacycM:Oxidized-adrenal-ferredoxins), Fe2S2*8, charge 2, SMILES [*][*][Fe+3]1([*][*])[S-2][Fe+3]([*][*])([*][*])[S-2]1
- H2O (WATER; mnx:WATER), H2O, charge 0, SMILES [H]O[H]
- H(+) (MNXM1; mnx:PROTON), H, charge 1, SMILES [H+]
- 5beta-cholestane-3alpha,7alpha-diol (MNXM730484; chebi:28047), C27H48O2, charge 0, SMILES CC(C)CCC[C@@H](C)[C@H]1CC[C@H]2[C@@H]3[C@H](O)C[C@@H]4C[C@H](O)CC[C@]4(C)[C@H]3CC[C@]12C
- O2 (MNXM735438; chebi:15379), O2, charge 0, SMILES O=O
- a reduced  adrenodoxin (MNXM804; metacycM:Reduced-adrenal-ferredoxins), Fe2S2*8, charge 1, SMILES [*][*][Fe+2]1([*][*])[S-2][Fe+3]([*][*])([*][*])[S-2]1

The same reaction in each source database:
- KEGG: 3alpha,7alpha-Dihydroxy-5beta-cholestane + Oxygen + 2 H+ + 2 Reduced adrenal ferredoxin <=> 3alpha,7alpha,26-Trihydroxy-5beta-cholestane + H2O + 2 Oxidized adrenal ferredoxin
- MetaCyc: 5beta-cholestane-3alpha,7alpha-diol + 2 a reduced  adrenodoxin + 2 H+ + dioxygen => (25R)-5beta-cholestane-3alpha,7alpha,26-triol + 2 an oxidized adrenodoxin + H2O
- ModelSEED: O2 + 2 H+ + 5beta-Cholestane-3alpha,7alpha-diol + 2 Reduced-adrenal-ferredoxins = H2O + (25R)-5beta-cholestane-3alpha,7alpha,26-triol + 2 Oxidized-adrenal-ferredoxins

Names: 5beta-cholestane-3alpha,7alpha-diol 26-hydroxylase; cholestanetriol 26-monooxygenase
EC numbers: 1.14.15.15 (cholestanetriol 26-monooxygenase)
Source identifiers: KEGG R04806, MetaCyc RXN-9842, ModelSEED rxn47421
MetaNetX MNXR109130
